dsRNA (double-stranded RNA)
Signalling relations curated in SPIKE. Organism: Homo sapiens.
double-stranded RNA of viruses can triger the TLR receptors that are part of the innate response

- Downstream: dsRNA activates (+) TLR8 by physical interaction [Zhou 2009, PMID 19437550]
- Downstream: dsRNA activates (+) MAVS by physical interaction [Chau 2008, PMID 18353649]
- Downstream: dsRNA activates (+) TLR3 by physical interaction [Chau 2008, PMID 18353649] [Perkins 2007, PMID 17183360]
- Downstream: dsRNA activates (+) RIGI by physical interaction [Chau 2008, PMID 18353649]